GPR39: pathway-derived functional interactions
Reactome functional interaction network. Organism: Homo sapiens.

GPR39 is acted on by [catalysis, same complex, shared input] GNAS, GNB1, GNG2.
GPR39 is acted on by [catalysis, shared input] ADORA2B, CYSLTR1, CYSLTR2.
GPR39 is functionally linked, without direction, to [same complex, shared input] GNA11, GNA14, GNA15, GNAQ.